Organism: Homo sapiens
Source: CORUM
Cell line: THP-1 cells, infected with VSV (vesicular stomatitis virus)
Purification: affinity chromatography technology
Reference: PMID 29053956

Subunits (5):
- RIGI (RNA sensor RIG-I): Antiviral innate immune response receptor RIG-I
- PPP6C (protein phosphatase 6 catalytic subunit): Serine/threonine-protein phosphatase 6 catalytic subunit
- WRNIP1 (WRN helicase interacting protein 1): ATPase WRNIP1
- TRIM14 (tripartite motif containing 14): Tripartite motif-containing protein 14
- MAVS (mitochondrial antiviral signaling protein): Mitochondrial antiviral-signaling protein

Complex: DDX58-MAVS-PPP6C-TRIM14-WHIP complex
The mitochondrion-associated and pre-existing WHIP-TRIM14-PPP6C complex (CORUM-ID:8319) bridges RIG-I and MAVS after infection with VSV (vesicular stomatitis virus).
Synonyms: RIG-I-MAVS-PPP6C-TRIM14-WHIP complex
Functions: pattern recognition receptor signaling pathway; mitochondrion; positive regulation of type I interferon production; RIG-I signaling pathway; response to dsRNA; innate immune response; defense response to virus
